Organism: Homo sapiens
Source: CORUM
Purification: affinity chromatography technology; mass spectrometry studies of complexes
Reference: PMID 16522924

Subunits (10):
- CALR (calreticulin): Calreticulin
- H2AX (H2A.X variant histone): Histone H2AX
- H2BC14 (H2B clustered histone 14): Histone H2B type 1-M
- H2BC26 (H2B clustered histone 26): Histone H2B type 3-B
- H2BC3 (H2B clustered histone 3): Histone H2B type 1-B
- H4C1 (H4 clustered histone 1): Histone H4
- HSPA5 (heat shock protein family A (Hsp70) member 5): Endoplasmic reticulum chaperone BiP
- NPM1 (nucleophosmin 1): Nucleophosmin
- PTCD3 (pentatricopeptide repeat domain 3): Small ribosomal subunit protein mS39
- YBX3 (Y-box binding protein 3): Y-box-binding protein 3

Complex: H2AX complex II
This complex has been isolated from cells after IR exposure and recovery for 2.5h.
Functions: cell cycle checkpoint signaling; nucleus; DNA topological change; DNA repair; DNA-templated transcription elongation; DNA damage response; chromosome organization
